Organism: Pseudomonas putida KT2440
Source: CollecTF

Activated targets (1):
- PP_1623: site TTCAAACGGTAGTTTGAA at NC_002947.3:1818322-1818339, Beta-gal reporter assay, DNAse footprinting, EMSA, PMID 11914368

Repressed targets (1):
- PP_2144: site CTGAAACGTATGTTTCAA at NC_002947.3:2445671-2445688, Beta-gal reporter assay, DNAse footprinting, EMSA, PMID 11914368

Regulon: PsrA regulon
Regulator gene: Q88KZ5
